acyl homoserine lactone synthase
KEGG ortholog K13060
Symbol: lasI
EC: 2.3.1.184

[Reactions catalysed]
  Acyl-[acyl-carrier protein] + S-Adenosyl-L-methionine <=> Acyl-carrier protein + 5'-Methylthioadenosine + N-Acyl-L-homoserine lactone (R08940)

[Pathways]
  Cysteine and methionine metabolism (map00270)
  Metabolic pathways (map01100)
  Quorum sensing (map02024)
  Biofilm formation - Pseudomonas aeruginosa (map02025)

[Functional classification]
  Enzymes > 2. Transferases > 2.3  Acyltransferases > 2.3.1  Transferring groups other than aminoacyl groups > 2.3.1.184  acyl-homoserine-lactone synthase

[Genes in model organisms]
  Pseudomonas aeruginosa PAO1: lasI

[Cross-references]
  COG: COG3916
  GO: 0061579

[References]
  Schaefer AL et al. Generation of cell-to-cell signals in quorum sensing: acyl homoserine lactone synthase activity of a purified Vibrio fischeri LuxI protein. Proc Natl Acad Sci U S A 93:9505-9 (1996) PMID:8790360
  Gould TA et al. Structure of the Pseudomonas aeruginosa acyl-homoserinelactone synthase LasI. Mol Microbiol 53:1135-46 (2004) doi:10.1111/j.1365-2958.2004.04211.x
